Organism: Homo sapiens

Subunits
Double-strand break repair protein MRE11A (MRE11A, UniProt P49959). Component of the MRN complex, which plays a central role in double-strand break (DSB) repair, DNA recombination, maintenance of telomere integrity and meiosis. The complex possesses single-strand endonuclease activity and double-strand- specific 3'-5' exonuclease activity, which are provided by MRE11A. RAD50 may be required to bind DNA ends and hold them in close proximity. This could facilitate searches for short or long regions of sequence homology in the recombining DNA templates, and may also stimulate the activity of DNA ligases and/or restrict the nuclease activity of MRE11A to prevent nucleolytic degradation past a given point. The complex may also be required for DNA damage signaling via activation of the ATM kinase. In telomeres the MRN complex may modulate t-loop formation
Nibrin (NBN, UniProt O60934). Component of the MRE11-RAD50-NBN (MRN complex) which plays a critical role in the cellular response to DNA damage and the maintenance of chromosome integrity. The complex is involved in double-strand break (DSB) repair, DNA recombination, maintenance of telomere integrity, cell cycle checkpoint control and meiosis. The complex possesses single-strand endonuclease activity and double-strand-specific 3'-5' exonuclease activity, which are provided by MRE11A. RAD50 may be required to bind DNA ends and hold them in close proximity. NBN modulate the DNA damage signal sensing by recruiting PI3/PI4-kinase family members ATM, ATR, and probably DNA-PKcs to the DNA damage sites and activating their functions. It can also recruit MRE11 and RAD50 to the proximity of DSBs by an interaction with the histone H2AX. NBN also functions in telomere length maintenance by generating the 3' overhang which serves as a primer for telomerase dependent telomere elongation. NBN is a major player in the control of intra-S-phase checkpoint and there is some evidence that NBN is involved in G1 and G2 checkpoints. The roles of NBS1/MRN encompass DNA damage sensor, signal transducer, and effector, which enable cells to maintain DNA integrity and genomic stability. Forms a complex with RBBP8 to link DNA double-strand break sensing to resection. Enhances AKT1 phosphorylation possibly by association with the mTORC2 complex.
DNA repair protein RAD50 (RAD50, UniProt Q92878), EC 3.6.-.-. Component of the MRN complex, which plays a central role in double-strand break (DSB) repair, DNA recombination, maintenance of telomere integrity and meiosis. The complex possesses single-strand endonuclease activity and double-strand-specific 3'-5' exonuclease activity, which are provided by MRE11A. RAD50 may be required to bind DNA ends and hold them in close proximity. This could facilitate searches for short or long regions of sequence homology in the recombining DNA templates, and may also stimulate the activity of DNA ligases and/or restrict the nuclease activity of MRE11A to prevent nucleolytic degradation past a given point. The complex may also be required for DNA damage signaling via activation of the ATM kinase. In telomeres the MRN complex may modulate t-loop formation.
Transformation/transcription domain-associated protein (TRRAP, UniProt Q9Y4A5). Adapter protein, which is found in various multiprotein chromatin complexes with histone acetyltransferase activity (HAT), which gives a specific tag for epigenetic transcription activation. Component of the NuA4 histone acetyltransferase complex which is responsible for acetylation of nucleosomal histones H4 and H2A. Plays a central role in MYC transcription activation, and also participates in cell transformation by MYC. Required for p53/TP53-, E2F1- and E2F4-mediated transcription activation. Also involved in transcription activation mediated by the adenovirus E1A, a viral oncoprotein that deregulates transcription of key genes. Probably acts by linking transcription factors such as E1A, MYC or E2F1 to HAT complexes such as STAGA thereby allowing transcription activation. Probably not required in the steps following histone acetylation in processes of transcription activation. May be required for the mitotic checkpoint and normal cell cycle progression. Component of a SWR1-like complex that specifically mediates the removal of histone H2A.Z/H2AFZ from the nucleosome.

Enzyme or complex: MRN-TRRAP complex (MRE11A-RAD50-NBN-TRRAP complex)